EC 3.6.3.32: quaternary-amine-transporting ATPase (BRENDA)
Reaction: ATP + H2O + quaternary amine/out = ADP + phosphate + quaternary amine/in
Class: Hydrolases > Acting on acid anhydrides > Acting on acid anhydrides to catalyse transmembrane movement of substances
Synonyms: ABC transporter, BetTA.halophytica, glycine betaine porter II, glycine betaine/carnitine/choline-binding protein, OpuA, OpuB, OpuBC, OpuC, OpuCC, OpuD, ProU, Quaternary-amine-transporting ATPase